lgi1a (ZFIN:ZDB-GENE-030131-1731)
Organism: Danio rerio
Type: Gene Ontology causal activity model

Annotated activities:
- lgi1a acts causally upstream of or within locomotory behavior [PMID 20819949]
- lgi1a acts causally upstream of or within myelination [PMID 24715463]
- lgi1a acts causally upstream of or within brain development [PMID 20819949]